Diminished vaccine response
Key event 2397, AOP-Wiki

Level of organisation: Individual
Upstream events: Reduced antibody production

Part of:
- PPARgamma activation leads to a diminished vaccine response (AOP 618, as adverse outcome)